EC 1.14.11.B20: L-isoleucine 3'-hydroxylase (BRENDA)
Reaction: L-isoleucine + 2-oxoglutarate + O2 = (3S)-3'-hydroxy-L-isoleucine + succinate + CO2
Class: Oxidoreductases > Acting on paired donors, with incorporation or reduction of molecular oxygen > With 2-oxoglutarate as one donor, and incorporation of one atom of oxygen into each donor
Synonyms: HilA